# dCTP
KEGG compound C00458
Also called: Deoxycytidine 5'-triphosphate; Deoxycytidine triphosphate; 2'-Deoxycytidine 5'-triphosphate

[Properties]
Formula: C9H16N3O13P3
Exact mass: 466.9896
Mol weight: 467.16

[Reactions]
dCTP + DNA <=> Diphosphate + DNA (R00377, EC 2.7.7.7)
dCTP + H2O <=> dCMP + Diphosphate (R01668, EC 3.6.1.12, 3.6.1.65)
dCTP + Thioredoxin disulfide + H2O <=> CTP + Thioredoxin (R02022, EC 1.17.4.2)
dCTP + H2O <=> dUTP + Ammonia (R02325, EC 3.5.4.13)
ATP + dCDP <=> ADP + dCTP (R02326, EC 2.7.4.6)
dCTP + 2 H2O <=> dUMP + Diphosphate + Ammonia (R07307, EC 3.5.4.30)
CTP + Formate <=> dCTP + CO2 + H2O (R11636, EC 1.1.98.6)

[Pathways]
Pyrimidine metabolism (map00240)
Metabolic pathways (map01100)
Nucleotide metabolism (map01232)

[Modules]
Deoxyribonucleotide biosynthesis, ADP/GDP/CDP/UDP => dATP/dGTP/dCTP/dUTP (M00053)

[Classification]
Compounds with biological roles > Nucleic acids > Nucleotides > Deoxyribonucleotides

[Cross-references]
CAS: 2056-98-6
PubChem: 3742
PDB-CCD: DCP[PDBj]
NIKKAJI: J247.702E
